MNXR163879: hydrogen sulfide:L-aspartate-4-semialdehyde sulfurtransferase

Reaction: L-homocysteine + 2 an oxidized ferredoxin [iron-sulfur] cluster + H2O = hydrogen sulfide + 2 a reduced ferredoxin [iron-sulfur] cluster + 3 H(+) + L-aspartate 4-semialdehyde
Mass and charge balanced.
Compounds:
- L-homocysteine (MNXM123; chebi:58199), C4H9NO2S, charge 0, SMILES [NH3+][C@@H](CCS)C(=O)[O-]
- an oxidized ferredoxin [iron-sulfur] cluster (MNXM178; metacycM:Oxidized-ferredoxins), Fe2S2*8, charge 2, SMILES [*][*][Fe+3]1([*][*])[S-2][Fe+3]([*][*])([*][*])[S-2]1
- H2O (WATER; mnx:WATER), H2O, charge 0, SMILES [H]O[H]
- hydrogen sulfide (MNXM1366460; chebi:29919), HS, charge -1, SMILES [H][S-]
- a reduced ferredoxin [iron-sulfur] cluster (MNXM169; metacycM:Reduced-ferredoxins), Fe2S2*8, charge 1, SMILES [*][*][Fe+2]1([*][*])[S-2][Fe+3]([*][*])([*][*])[S-2]1
- H(+) (MNXM1; mnx:PROTON), H, charge 1, SMILES [H+]
- L-aspartate 4-semialdehyde (MNXM361; chebi:537519), C4H7NO3, charge 0, SMILES [NH3+][C@@H](CC=O)C(=O)[O-]
EC numbers: 2.8.1.16 (L-aspartate semialdehyde sulfurtransferase)

The same reaction in each source database:
- KEGG R12505 (hydrogen sulfide:L-aspartate-4-semialdehyde sulfurtransferase): Hydrogen sulfide + L-Aspartate 4-semialdehyde + 2 Reduced ferredoxin + 2 H+ <=> L-Homocysteine + H2O + 2 Oxidized ferredoxin
- MetaCyc RXN-19380: hydrogen sulfide + L-aspartate 4-semialdehyde + 2 a reduced ferredoxin [iron-sulfur] cluster + 2 H+ => L-homocysteine + H2O + 2 an oxidized ferredoxin [iron-sulfur] cluster
